The 4 TMS DUF307/YccF (DUF307) Family (TC 9.B.55)

Transporter Classification Database family. Class 9: Incompletely Characterized Transport Systems; subclass 9.B: Putative transport proteins.

This family includes the E. coli YccF 4 TMS protein of unknown function. This domain contains two 2 TMSs repeated in tandem. This 2 TMS domain is found in some calcium:cation antiporters of the CaCA family. These proteins have TC#s 2.A.19.7.1 &2.